1-Radyl-2-lyso-sn-glycero-3-phosphoethanolamine (cpd03098) in ModelSEED biochemistry

formula C5H13NO6PR, charge 0, mass 214.0; SMILES *OCC(O)COP(=O)([O-])OCC[NH3+]

Synonyms: 1-Alkyl-2-lyso-sn-glycero-3-phosphoethanolamine; 1-Organyl-2-lyso-sn-glycero-3-phosphoethanolamine

KEGG C05209

Consumed in:
- 1-Alkyl-2-arachidonyl-sn-glycero-3-phosphocholine + 1-Radyl-2-lyso-sn-glycero-3-phosphoethanolamine <=> 1-Alkyl-sn-glycero-3-phosphocholine + 1-Alkyl-2-arachidonyl-sn-glycero-3-phosphoethanolamine (rxn03230, EC 2.3.1.147)
- 1-Radyl-2-lyso-sn-glycero-3-phosphoethanolamine + 1-Radyl-2-acyl-sn-glycero-3-phosphocholine <=> 1-Alkyl-sn-glycero-3-phosphocholine + 1-Alkyl-2-acylglycerophosphoethanolamine (rxn06772, EC 2.3.1.148)